Organism: Homo sapiens
Source: PhosphoSitePlus regulatory sites

Modified sites with a known effect (5):
- K32 acetylation: GTGHPPSkRARGFSA | process: cell cycle regulation; DNA repair, inhibited | other binding: DNA (disrupted) | note: ATR checkpoint | PMID 26854234
- S68 phosphorylation: EELDTLAsQALSQCP | function: intracellular localization | PMID 15451423
- S72 phosphorylation: TLASQALsQCPAAAR | function: intracellular localization | PMID 15451423
- S224 phosphorylation: APSVSHVsPRKNPSV | process: cell cycle regulation | note: important for the G2-M checkpoint arrest in response to DNA damage | PMID 17638878
- S239 phosphorylation: VIKPEACsPQFGKTS | process: cell cycle regulation | protein binding: BRCA1 (induced) | note: required for checkpoint function | PMID 17616665

Protein: ATRIP (ATR interacting protein)
Protein type: Cell cycle regulation; DNA repair, damage; DNA-binding
UniProt: Q8WXE1
